Reaction: NADH (MNXM10) + dibenzo-p-dioxin (MNXM6367) + O2 (MNXM735438) = H(+) (MNXM1) + 2,2',3-trihydroxydiphenyl ether (MNXM3435) + NAD(+) (MNXM8)
Mass and charge balanced.
Compounds:
- NADH (MNXM10; chebi:57945), C21H27N7O14P2, charge -2, SMILES NC(=O)C1=CN([C@@H]2O[C@H](COP(=O)([O-])OP(=O)([O-])OC[C@H]3O[C@@H](N4C=NC5=C4N=CN=C5N)[C@H](O)[C@@H]3O)[C@@H](O)[C@H]2O)C=CC1
- dibenzo-p-dioxin (MNXM6367; chebi:28891), C12H8O2, charge 0, SMILES C1=CC=C2OC3=C(C=CC=C3)OC2=C1
- O2 (MNXM735438; chebi:15379), O2, charge 0, SMILES O=O
- H(+) (MNXM1; mnx:PROTON), H, charge 1, SMILES [H+]
- 2,2',3-trihydroxydiphenyl ether (MNXM3435; chebi:79174), C12H8O4, charge -2, SMILES [O-]C1=CC=CC=C1OC1=C([O-])C(O)=CC=C1
- NAD(+) (MNXM8; chebi:57540), C21H26N7O14P2, charge -1, SMILES NC(=O)C1=CC=C[N+]([C@@H]2O[C@H](COP(=O)([O-])OP(=O)([O-])OC[C@H]3O[C@@H](N4C=NC5=C4N=CN=C5N)[C@H](O)[C@@H]3O)[C@@H](O)[C@H]2O)=C1

The same reaction in each source database:
- KEGG: Dibenzo-p-dioxin + Oxygen + NADH + H+ <=> 2,2',3-Trihydroxydiphenylether + NAD+
- Rhea: dibenzo-p-dioxin + NADH + O2 = 2,2',3-trihydroxydiphenyl ether + NAD(+) + H(+)
- ModelSEED: NADH + O2 + H+ + Dibenzo-p-dioxin = NAD + 2,2',3-Trihydroxydiphenylether

Names: R05439
EC numbers: 1.14.12.-
Source identifiers: KEGG R05439, Rhea 42472, ModelSEED rxn03739
MetaNetX MNXR109587
